References for The Tubular Microrobotic Jet - Drug Active Transporter (TMJ-DAT) Family (TC 3.F.8)
============================================================

Wang, L., P. Guo, D. Jin, Y. Peng, X. Sun, Y. Chen, X. Liu, W. Chen, W. Wang, X. Yan, and X. Ma. (2023). Enzyme-Powered Tubular Microrobotic Jets as Bioinspired Micropumps for Active Transmembrane Drug Transport. ACS Nano 17: 5095-5107.